IFN-gamma signaling pathway
Identifying disease-specific genes based on their topological significance in protein networks. Zoltán Dezső, et al. BMC Syst Biol. 2009;3:36-36. PMC2678983, F4

IFN-gamma signaling pathway. Mapped on the pathway are the set of high-scored network nodes (set #1) and the set of differentially expressed genes (set #2). The datasets are visualized by thermometer-like symbols next to protein icons. Differentially expressed genes with a well-established relation to disease (e.g. STAT1, c-Myc) are cross-validated by high statistical scoring. Many additional important elements of the pathway are identified by topological scoring – IFN-gamma, IRF-1, PKC-delta, CaMK II, CBP.

Possible Homo sapiens genes, matched automatically to the figure's text: FANCC, DAO, STAT1, SMAD7, ATF2, IRF9
